lysine racemase
Rhea reaction RHEA:22864

Enzyme classification: EC 5.1.1.5, lysine racemase
Equation: L-lysine = D-lysine
Participants:
- L-lysine [L-lysinium(1+)]: CHEBI:32551; formula C6H15N2O2, charge 1; SMILES [NH3+]CCCC[C@H]([NH3+])C(=O)[O-]
- D-lysine [D-lysinium(1+)]: CHEBI:32557; formula C6H15N2O2, charge 1; SMILES [NH3+]CCCC[C@@H]([NH3+])C(=O)[O-]
Reaction SMILES (left to right): [NH3+]CCCC[C@H]([NH3+])C(=O)[O-]>>[NH3+]CCCC[C@@H]([NH3+])C(=O)[O-]
Status: approved, chemically balanced.
Gene Ontology function: GO:0018113 lysine racemase activity
Cross-references: MetaCyc LYSINE-RACEMASE-RXN; KEGG R00460
Specific form of: an L-alpha-amino acid = a D-alpha-amino acid (RHEA:18317)

Enzymes curated in Swiss-Prot (12 proteins, 12 organisms):
- Aeromonas hydrophila subsp. hydrophila (strain ATCC 7966 / DSM 30187 / BCRC 13018 / CCUG 14551 / JCM 1027 / KCTC 2358 / NCIMB 9240 / NCTC 8049): bsr, Broad specificity amino-acid racemase (A0KLG5; experimental; PMID:24419381)
- Bacillus subtilis (strain 168): racX, Broad specificity amino-acid racemase RacX (P32960; experimental; PMID:28894939)
- Oenococcus oeni (strain ATCC BAA-331 / PSU-1): OEOE_0162, Lysine racemase (Q04HB7; experimental; PMID:23035128)
- Proteus mirabilis: lyr, Lysine racemase (M4GGR9; experimental; PMID:23118975)
- Pseudomonas putida (Arthrobacter siderocapsulatus): bar, Broad specificity amino-acid racemase (I6LNY0; experimental; PMID:23118975)
- Pseudomonas putida (strain ATCC 47054 / DSM 6125 / CFBP 8728 / NCIMB 11950 / KT2440): alr, Broad specificity amino-acid racemase (Q88GJ9; physiological direction left-to-right; experimental; PMID:23995642, PMID:30008699)
- Pseudomonas taetrolens: argR, Broad specificity amino-acid racemase (I0J1I6; physiological direction right-to-left; experimental; PMID:19300994, PMID:20564572)
- Thermotoga maritima (strain ATCC 43589 / DSM 3109 / JCM 10099 / NBRC 100826 / MSB8): TM_1597, Lysine racemase (Q9X1T3; experimental; PMID:30548096)
- Vibrio cholerae serotype O1 (strain ATCC 39315 / El Tor Inaba N16961): bsrV, Broad specificity amino-acid racemase (Q9KSE5; experimental; PMID:24419381)
- Vibrio parahaemolyticus serotype O3:K6 (strain RIMD 2210633): VPA1001, Broad specificity amino-acid racemase (Q87HG4; by sequence model)
- Vibrio vulnificus (strain CMCP6): alr, Broad specificity amino-acid racemase (Q8D6Q0; by sequence model)
- Yersinia pestis: YPO1687, Broad specificity amino-acid racemase (Q8ZFL4; by sequence model)

Literature: PMID:24419381, PMID:19300994
